# PTPRT
Organism: Homo sapiens
Modification: dephosphorylation
Protein name: Receptor-type tyrosine-protein phosphatase T

Substrates and sites (the sources may list a subunit or partner of the modifying enzyme):
- PXN: Tyr88 [DEPOD, SIGNOR; PMID 20133777, 27447856]
- STAT3: Tyr705 [DEPOD, SIGNOR; PMID 17360477]